SynGO synapse annotation of Erbin
GO-CAM causal activity model. Organism: Rattus norvegicus.
Rationale: Fig 5A: Stringent washes (i.e. high concentration of salt, high Ph, or various detergents) of synaptic plasma membranes show that erbin is tightly associated with membrane fractions. Fig 5B: Erbin was not expressed as a surface protein as indicated by immunoblots of pull-downs of HEK 293T cells (expressing endogenous erbin) that were surface-biotinylated and lysed. Fig 7B: Neuromuscular Junctions expressing Erbin (Fig. 6B) at muscles that were denervated, and where the presynaptic input degenerated, kept expressing Erbin. This validates the annotation of a postsynaptic expression of Erbin at Neuromuscular Junctions. Fig 8B: Rat brain homogenates were subjected to sequential centrifugations to yield cytosol and synaptosomes. Washed synaptosomes were fractionated further to generate synaptosomal plasma membrane, which was treated with Triton X-100 to yield the postsynaptic density enriched with Erbin (in Western Blots). Fig 9A. PSD-95 was detected in Erbin immunocomplexes of deoxylate-solubilized synaptosomes, indicating an interaction between PSD-95 and Erbin in rat brain.. Experimental description: Rat brain homogenates (H) were subjected to sequential centrifugations to yield cytosol (S2) and synaptosomes (P2). 1/11/2017 Pim - Over expressed erbin is of mouse species: "Sequence analysis indicated that B2BP was the mouse homolog of Erbin.".
Gene products: Erbin

Annotated activities:
1. activity of Erbin [PMID 11279080]
   occurs in: postsynaptic specialization (part of neuromuscular junction) [PMID 11279080]

2. activity of Erbin [PMID 11279080]
   occurs in: postsynaptic specialization (part of glutamatergic synapse (part of brain)) [PMID 11279080]